Relations of Homo sapiens KIF15 in Comparative Toxicogenomics Database, through Pathway Commons
Pathway Commons computed the links between genes from records about chemicals. Many just mean that two genes share a chemical or a treatment in the cited papers.

KIF15 has its expression controlled by ESR1 [PMID 18310284]; ESR2 [PMID 18310284]; NOG [PMID 27188386]; TP53 [PMID 15016801].
KIF15 has its state changed by AQP7 [PMID 11972053, 32406909]; AQP9 [PMID 11972053, 19341753, 32406909]; AS3MT [PMID 28537708, 32406909]; CTSL [PMID 23968587, 32406909]; GSTO1 [PMID 16930657, 32406909]; PNP [PMID 12928150, 19248796, 32406909]; SLCO1B1 [PMID 16479312, 32406909].
KIF15 is affected by (-)-epigallocatechin 3-gallate [PMID 22079256]; 17beta-estradiol [PMID 16474171, 18310284, 25210133]; 2,2',4,4'-Tetrabromodiphenyl ether [PMID 31173147]; 2,3,7,8-tetrachlorodibenzodioxine [PMID 20106945, 21632981, 21802500, 32109520]; 2-methylcholine [PMID 21179406]; 2-palmitoylglycerol [PMID 37199045]; 5-fluorouracil; Arsenic [PMID 25304211]; Copper [PMID 20971185]; N-Nitrosopyrrolidine [PMID 32234424]; N-methyl-4-phenylpyridinium [PMID 24810058]; Resveratrol [PMID 23557933]; aflatoxin M1 [PMID 30928695]; all-trans-retinoic acid [PMID 33167477]; antimycin A [PMID 33512557]; aristolochic acid A [PMID 33212167]; arsenite(3-) [PMID 32406909]; azathioprine [PMID 22623647]; azoxystrobin [PMID 33512557]; benzo[a]pyrene [PMID 20106945, 21802500, 27901495]; benzo[a]pyrene diol epoxide I [PMID 19150397, 20382639]; bisphenol A [PMID 16474171, 19490990, 21786754, 29275510, 32145629]; cadmium atom [PMID 31738976, 35301059]; caffeic acid [PMID 19442820]; caffeine [PMID 35688186].
KIF15 is affected by calcitriol [PMID 21592394]; carbamazepine [PMID 25979313]; cisplatin [PMID 27594783]; copper(II) sulfate [PMID 19549813]; coumarin [PMID 35688186]; coumestrol [PMID 18310284]; cyclosporin A [PMID 20106945, 21632981]; cytarabine [PMID 21198554]; deguelin [PMID 33512557]; diallyl trisulfide [PMID 34995734]; dibutyl phthalate [PMID 17361019, 21266533, 36828243]; dicrotophos [PMID 28302478]; dorsomorphin [PMID 27188386]; entinostat [PMID 26272509, 27188386]; fenpyroximate [PMID 33512557]; folic acid [PMID 24657277]; genistein [PMID 16474171]; geraniol [PMID 27683099]; hydrogen peroxide [PMID 23410634]; ivermectin [PMID 32959892]; lead(0) [PMID 28903495]; lucanthone [PMID 21148553]; menadione [PMID 23410634]; methotrexate [PMID 24657277]; methyl methanesulfonate [PMID 23649840].
KIF15 is affected by palbociclib [PMID 22869556]; paracetamol [PMID 22230336]; perfluorooctanoic acid [PMID 36326898]; phenylmercury acetate [PMID 26272509, 27188386]; phytoestrogen [PMID 18310284]; picoxystrobin [PMID 33512557]; polychlorobiphenyl [PMID 16474171]; potassium chromate [PMID 22079256]; propanal [PMID 26079696]; pyrimidifen [PMID 33512557]; quercetin [PMID 15221776, 21632981]; rotenone [PMID 33512557]; sodium arsenite [PMID 22714537, 29301061, 30528433, 32844245, 36209798]; sunitinib [PMID 31533062]; tebufenpyrad [PMID 33512557]; tert-butyl hydroperoxide [PMID 15336504, 23410634]; testosterone [PMID 21592394]; thapsigargin [PMID 19442820]; trichostatin A [PMID 28542535]; troglitazone [PMID 19140230]; valproic acid [PMID 23179753, 25979313, 27188386, 28001369, 29154799].
KIF15 is in a complex with G3BP1.